RAD51AP1
Organism: Homo sapiens
Identifier: Q96B01
Protein name: RAD51-associated protein 1

Regulation collected from pathway and interaction resources:
1. E2F1 (Transcription factor E2F1) activates RAD51AP1 [ACSN, SPIKE; PMID 12909625, 18319725]
2. E2F4 (Transcription factor E2F4) activates RAD51AP1 [ACSN, SPIKE; PMID 12909625, 18319725]
3. E2F6 (Transcription factor E2F6) activates RAD51AP1 [ACSN, SPIKE; PMID 12909625, 18319725]
4. ATM (Serine-protein kinase ATM) acts on RAD51AP1 [SPIKE; PMID 17525332]
5. E2F6 (Transcription factor E2F6) induces transcription of RAD51AP1 [HTRI, HTRIdb, DoRothEA confidence D; PMID 12909625]
6. MEN1 (Menin) regulates transcription of RAD51AP1 [TRRUST; PMID 23648481]
7. Binding partners, no direction known: APP [HINT, InnateDB; PMID 21244100, 21832049]; DMC1 [BioGRID, DIP, HINT, IntAct; PMID 21307306, 21903585]; WDR48 [BioGRID, HINT; PMID 29563287, 19615732, 27239033, 33961781]

Intercellular roles and location: intracellular